# hsa-miR-6884-5p

Organism: Mus musculus
Source: miRTarBase
Content: experimentally tested microRNA to target interactions; genes are those of the organism named

Weak evidence from HITS-CLIP聽, PMID 24038734 (3):
Cd99 Lmtk2 Tnfrsf10b
